Compound: 4-Carboxy-3-alkylbut-2-enoyl-[acyl-carrier protein]
KEGG compound C22835
Also called: 4-Carboxy-3-alkylbut-2-enoyl-[acp]

[Properties]
Formula: C5H4O3SR2

[Reactions]
4-Carboxy-3-alkylbut-2-enoyl-[acyl-carrier protein] <=> 3-Alkylbut-2-enoyl-[acyl-carrier protein] + CO2 (R13225, EC 4.1.1.125)
3-Carboxymethyl-3-hydroxy-acyl-[acp] <=> 4-Carboxy-3-alkylbut-2-enoyl-[acyl-carrier protein] + H2O (R13242, EC 4.2.1.181)

[Comment]
Generic compound in reaction hierarchy
S-R = acyl-carrier protein
